Exploring the Antiangiogenic and Anti-Inflammatory Potential of Homoisoflavonoids: Target Identification Using Biotin Probes
Exploring the Antiangiogenic and Anti-Inflammatory Potential of Homoisoflavonoids: Target Identification Using Biotin Probes. Xiang Fei, et al. Biomolecules. 2024 Jul;14(7). PMC11274659, F3

(A) Comparative structures of homoisoflavonoid scaffold, flavonoid, and isoflavonoid; (B) biosynthetic pathway and structures of five types of homoisoflavonoids
